SRD5A1: innate immunity interactions
Curated in InnateDB. Organism: Homo sapiens.

SRD5A1 interacts with ELAVL1 (physical association; SRD5A1 rna). anti bait coimmunoprecipitation, epithelial cell, cervical cancer cell line, PMID 19322201